Organism: Ovis aries
Source: PhosphoSitePlus kinase-substrate dataset
Notation: residue and position, then seven residues on each side, with modifiable residues in lower case

Substrates (1):
- STAT5A (signal transducer and activator of transcription 5A): Y694 LAKAVDGyVKPQIKQ (in vitro, human kinase)

Kinase: JAK2 (Janus kinase 2)
